OptFlux repository model iCyc792: Galactose metabolism
Organism: an organism that the file does not name
4 reactions and 5 genes.
The model file names no subsystems; reactions are grouped by the subsystem or pathway that their identifiers have in BiGG, VMH, KEGG or MetaCyc, so a group may be only a fragment of its pathway.

1. UDPglucose 4-epimerase (rxn00214), EC 5.1.3.2
   UDP-glucose <=> UDP-galactose  (cytosol)
   Genes: PCC7424_4242

2. UDPglucose:alpha-D-galactose-1-phosphate uridylyltransferase (rxn00701), EC 2.7.7.12
   UDP-glucose + D-Galactose 1-phosphate <=> UDP-galactose + Glucose-1-phosphate  (cytosol)
   Genes: PCC7424_0267

3. alpha-D-Glucoside glucohydrolase (rxn00817), EC 3.2.1.20
   H2O + Melibiose => D-Glucose + Galactose  (cytosol)
   Genes: (PCC7424_0521 or PCC7424_1902) and (PCC7424_4343)

4. alpha-D-Glucoside glucohydrolase (rxn00575), EC 3.2.1.20
   H2O + Sucrose => D-Fructose + D-Glucose  (cytosol)
   Genes: (PCC7424_0521 or PCC7424_1902) and (PCC7424_4343)